Organism: Homo sapiens
Source: DisGeNet, disease

Members (4):
1. ERG, EWSR1, FLI1, SMARCA5

Category: Extraosseous Ewings sarcoma-primitive neuroepithelial tumor